Inhibition of fatty acid beta oxidation leading to nonalcoholic steatohepatitis (NASH)
Organism: Homo sapiens. WikiPathways WP5683.
Classified as: liver disease pathway; non-alcoholic steatohepatitis

Molecular Adverse Outcome Pathway for AOP 213, "Inhibition of fatty acid beta oxidation leading to nonalcoholic steatohepatitis (NASH)". Key Event nodes and the relationships between them are from AOP-Wiki RDF 97191db (2026-08-01); the green pathway nodes are the molecular pathways mapped to each Key Event and approved in the molAOP Builder (snapshot 2026-08-13).

Interactions (the order is not curated; it follows the arrows of the diagram):
1. KE1490: Inhibition, Fatty Acid Beta Oxidation -> KE1305: Increase, cytosolic fatty acid
2. KE1305: Increase, cytosolic fatty acid -> KE459: Increase, Liver steatosis
3. KE459: Increase, Liver steatosis is linked to [Fatty acid beta-oxidation]
4. KE459: Increase, Liver steatosis is linked to [Lipid metabolism pathway]
5. KE459: Increase, Liver steatosis is linked to [Fatty acid transporters]
6. KE459: Increase, Liver steatosis is linked to [Fatty acid and lipoprotein transport in hepatocytes]
7. KE459: Increase, Liver steatosis -> KE1115: Increase, Reactive oxygen species
8. KE1115: Increase, Reactive oxygen species is linked to [Oxidative stress response]
9. KE1115: Increase, Reactive oxygen species is linked to [Molecular pathway for oxidative stress]
10. KE1115: Increase, Reactive oxygen species -> KE1491: Increased, Oncotic Necrosis
11. KE1491: Increased, Oncotic Necrosis -> KE1489: Increase, Steatohepatitis
12. KE1489: Increase, Steatohepatitis is linked to [Nonalcoholic fatty liver disease]
13. KE1489: Increase, Steatohepatitis is linked to [Inflammatory response pathway]

Linked pathways: Fatty acid beta-oxidation; Inflammatory response pathway; Molecular pathway for oxidative stress; Fatty acid transporters; Nonalcoholic fatty liver disease; Lipid metabolism pathway; Fatty acid and lipoprotein transport in hepatocytes; Oxidative stress response
Notes on components:
- [Fatty acid beta-oxidation]: molAOP Builder mapping: medium confidence, undefined connection; assessment relationship=None, basis=None, specificity=None, coverage=None; approved 2026-04-12T16:58:52.473186
- [Inflammatory response pathway]: molAOP Builder mapping: medium confidence, responsive connection; assessment relationship=None, basis=None, specificity=None, coverage=None; approved 2026-04-12T16:58:20.827052
- [Molecular pathway for oxidative stress]: molAOP Builder mapping: high confidence, responsive connection; assessment relationship=None, basis=None, specificity=None, coverage=None; approved 2026-03-03T08:48:46.883531
- [Fatty acid transporters]: molAOP Builder mapping: medium confidence, undefined connection; assessment relationship=None, basis=None, specificity=None, coverage=None; approved 2026-04-12T16:58:33.573911
- [Nonalcoholic fatty liver disease]: molAOP Builder mapping: high confidence, other connection; assessment relationship=bidirectional, basis=known, specificity=includes, coverage=keysteps; approved 2026-07-29T16:47:07.781262
- [Lipid metabolism pathway]: molAOP Builder mapping: high confidence, other connection; assessment relationship=None, basis=None, specificity=None, coverage=None; approved 2026-04-12T16:58:26.778742
- [Fatty acid and lipoprotein transport in hepatocytes]: molAOP Builder mapping: medium confidence, causative connection; assessment relationship=causative, basis=likely, specificity=includes, coverage=keysteps; approved 2026-07-29T16:50:50.246329
- [Oxidative stress response]: molAOP Builder mapping: high confidence, responsive connection; assessment relationship=responsive, basis=known, specificity=includes, coverage=keysteps; approved 2026-07-29T16:51:24.933445
References:
- Martens M et al. (2022) Providing Adverse Outcome Pathways from the AOP-Wiki in a Semantic Web Format to Increase Usability and Accessibility of the Content Appl In Vitro Toxicol. PMID 35388368
- Martens M et al. (2018) Introducing WikiPathways as a Data-Source to Support Adverse Outcome Pathways for Regulatory Risk Assessment of Chemicals and Nanomaterials Front Genet. PMID 30622555